Organism: Chitinophaga pinensis (strain ATCC 43595 / DSM 2588 / LMG 13176 / NBRC 15968 / NCIMB 11800 / UQM 2034)

Sub-pathway: chorismate from D-erythrose 4-phosphate and phosphoenolpyruvate
Step 7 of 7: Chorismate synthase, gene aroC (Cpin_1943), UniProt C7PC56, EC 4.2.3.5
  5-O-(1-carboxyvinyl)-3-phosphoshikimate = chorismate + phosphate [RHEA:21020]
  Cofactors: FMNH2
  Evidence for the pathway: by sequence model

Pathway: chorismate biosynthesis (metabolic intermediate biosynthesis) in Chitinophaga pinensis (strain ATCC 43595 / DSM 2588 / LMG 13176 / NBRC 15968 / NCIMB 11800 / UQM 2034).
